MNXR163221: reaction in the MetaNetX namespace

Reaction: Diglucosyl-1,2 dimyristoylglycerol + UDP = Monoglucosyl-1,2 dimyristoylglycerol + UDP-alpha-D-glucose
Not balanced or not checked.
Compounds:
- Diglucosyl-1,2 dimyristoylglycerol (MNXM1092854; biggM:dgludmygl)
- UDP (MNXM1102128; chebi:58223), C9H11N2O12P2, charge -3, SMILES O=C1C=CN([C@@H]2O[C@H](COP(=O)([O-])OP(=O)([O-])[O-])[C@@H](O)[C@H]2O)C(=O)N1
- Monoglucosyl-1,2 dimyristoylglycerol (MNXM1093382; biggM:mglucsyldmygl)
- UDP-alpha-D-glucose (MNXM1364019; chebi:58885), C15H22N2O17P2, charge -2, SMILES O=C1C=CN([C@@H]2O[C@H](COP(=O)([O-])OP(=O)([O-])O[C@H]3O[C@H](CO)[C@@H](O)[C@H](O)[C@H]3O)[C@@H](O)[C@H]2O)C(=O)N1

The same reaction in each source database:
- BiGG UMGDS: UDP C9H11N2O12P2 + Diglucosyl-1,2 dimyristoylglycerol = UDPglucose + Monoglucosyl-1,2 dimyristoylglycerol
